L-Fructose (cpd27359) in ModelSEED biochemistry

formula C6H12O6, charge 0; SMILES O=C(CO)[C@H](O)[C@@H](O)[C@@H](O)CO; InChIKey BJHIKXHVCXFQLS-FUTKDDECSA-N

Synonyms: keto-L-fructose

MetaCyc CPD-26021, L-Fructose; ChEBI 37724

Formed in:
- NAD + D-Gulitol <=> NADH + H+ + L-Fructose (rxn22171, EC 1.1.1.15)
- L-allulose <=> L-Fructose (rxn55126)